Tricarboxylic acid cycle in Staphylococcus aureus (strain bovine RF122 / ET3-1)

Class: Carbohydrate metabolism

Sub-pathway: succinate from succinyl-CoA (ligase route)
Step 1 of 1: Succinate--CoA ligase [ADP-forming] subunit beta, gene sucC (SAB1109), UniProt Q2YXM1, EC 6.2.1.5
  succinyl-CoA + ADP + phosphate => succinate + ATP + CoA [RHEA:17661]
  succinyl-CoA + GDP + phosphate => GTP + succinate + CoA [RHEA:22120]
  Cofactors: Mg(2+)
  Function: Succinyl-CoA synthetase functions in the citric acid cycle (TCA), coupling the hydrolysis of succinyl-CoA to the synthesis of either ATP or GTP and thus represents the only step of substrate-level phosphorylation in the TCA. The beta subunit provides nucleotide specificity of the enzyme and binds the substrate succinate, while the binding sites for coenzyme A and phosphate are found in the alpha subunit.
  Evidence for the pathway: by sequence model
